A biochemical reaction

Equation:
N-Acetyl-D-glucosamine + ATP <=> N-Acetyl-alpha-D-glucosamine 1-phosphate + ADP

Compounds:
ATP (C00002, C10H16N5O13P3)
ADP (C00008, C10H15N5O10P2)
N-Acetyl-D-glucosamine (C00140, C8H15NO6)
N-Acetyl-alpha-D-glucosamine 1-phosphate (C04501, C8H16NO9P)

Substrate-product pairs:
ATP / ADP (RC00002)
N-Acetyl-D-glucosamine / N-Acetyl-alpha-D-glucosamine 1-phosphate (RC00078)

Pathways:
Amino sugar and nucleotide sugar metabolism (map00520)
Metabolic pathways (map01100)
Biosynthesis of nucleotide sugars (map01250)

Name of this reaction: ATP:N-acetyl-D-glucosamine 1-phosphotransferase
KEGG reaction R08968

Enzymes:
N-acetylhexosamine 1-kinase (EC 2.7.1.162)
(EC 2.7.1.-)

Orthologs:
N-acetylmuramate 1-kinase (amgK, K07102)

Cross-references:
RHEA: 53727
